Organism: Oryza sativa subsp. japonica (Rice)

Member: Glycerol-3-phosphate dehydrogenase [NAD(+)], chloroplastic, gene Os07g0229800, UniProt Q8H2J9, EC 1.1.1.8
  sn-glycerol 3-phosphate + NAD(+) = dihydroxyacetone phosphate + NADH + H(+) [RHEA:11092]
  Location: Plastid, chloroplast
  Function: Required to supply glycerol-3-phosphate in the chloroplast for the synthesis of glycerolipids.

Pathway: glycerophospholipid metabolism (membrane lipid metabolism) in Oryza sativa subsp. japonica (Rice).
